CNTN3 (Homo sapiens): relations recorded in Comparative Toxicogenomics Database
Pathway Commons computed the links between genes from records about chemicals. Many just mean that two genes share a chemical or a treatment in the cited papers.

CNTN3 has its expression controlled by NOG [PMID 27188386].
CNTN3 is affected by 4,4'-sulfonyldiphenol [PMID 31601247]; Arsenic Trioxide [PMID 26705709]; aflatoxin B1 [PMID 22100608, 27153756]; belinostat [PMID 26272509, 27188386]; benzo[a]pyrene diol epoxide I [PMID 20382639]; clorgyline [PMID 19691856]; diallyl trisulfide [PMID 34995734]; dorsomorphin [PMID 27188386]; methylmercury chloride [PMID 26272509, 27188386, 28001369]; paracetamol [PMID 21420995]; perfluorooctane-1-sulfonic acid [PMID 27153767]; poly(amido amine) [PMID 23806026]; progesterone [PMID 21795739]; silicon dioxide [PMID 23806026]; trichostatin A [PMID 24935251]; triclosan [PMID 30510588]; valproic acid [PMID 23179753, 25192806, 27188386, 28001369]; vorinostat [PMID 27188386].